ERG24 (SGD:S000005224)
GO-CAM causal activity model. Organism: Saccharomyces cerevisiae S288C.

Annotated activities:
- ERG24 has Delta14-sterol reductase activity [mutant phenotype: PMID 1394506]
- ERG24 acts in ergosterol biosynthetic process [mutant phenotype: PMID 1418625]
Other statements:
- ERG24 (located in endoplasmic reticulum) [high throughput direct assay: PMID 26928762]